# MDH2
Organism: Homo sapiens
Identifier: P40926
Protein name: Malate dehydrogenase, mitochondrial

Regulation collected from pathway and interaction resources:
Binding partners, no direction known: CRYAB [BioGRID, HINT; PMID 21152271, 28130664]; CS [HPRD, SPIKE; PMID 7285903, 9792662, 16189514]; FH [HPRD, SPIKE; PMID 2759092, 16189514]; GOT2 [HPRD, SPIKE; PMID 2899080, 16189514]; MDH2 [BioGRID, HINT, HPRD; PMID 9792106]; NDUFS1 [HPRD, SPIKE; PMID 6439716, 16189514]; WARS1 [HPRD, SPIKE; PMID 16169070]

Intercellular roles and location: extracellular, intracellular